abcc5 (ZFIN:ZDB-GENE-050517-17)
Organism: Danio rerio
Type: Gene Ontology causal activity model

Annotated activities:
- abcc5 acts causally upstream of or within heme transmembrane transport [mutant phenotype: PMID 24836561]
- abcc5 acts causally upstream of or within erythrocyte differentiation [mutant phenotype: PMID 24836561]